Automatic matches of the figure's words to Homo sapiens gene names (unchecked): DDAH1, SERPINB3, PCNA, PSMD14, MMP17, F2RL1, KRT10, SERPINA1, RFC3, LMNA, MCM2, RB1, YWHAE, CENPE, TOP2A, EEF1A1, ACTB, ANXA2, ANXA1, ENO1, KIF23, CASP3, RAD21

Caption: For this model our gene list was restricted to the 28 most significant proteins, as determined by their presence on at least two of the five gels, and to the top 50 genes (p<.00045) from the cDNA microarray analysis. These 78 genes were interrogated, using Ingenuity Pathways Analysis software (Ingenuity Systems, www.ingenuity.com). The final pathway displayed 52 nodes after we added five more genes (whose significance was high but fell below the cutoff) to improve connectivity and include most of the candidate genes. CASP3, RB1, and NF1 were added from the microarray results, and YWHA2 and ACTB came from the protein list. Genes from the protein list are underlined. HNRPA2B1 is underlined twice, because it appeared on both lists.
Paper: A unified sample preparation protocol for proteomic and genomic profiling of cervical swabs to identify biomarkers for cervical cancer screening. Janet S. Rader, et al. Proteomics Clin Appl. ;2(12):1658-1669. PMC3042129, Figure 8
Pathway figure: Unified sample preparation protocol for proteomic and genomic profiling of cervical swabs to identify biomarkers for cervical cancer screening
